# RbsR3 regulon

Organism: Bifidobacterium animalis subsp. lactis AD011
Source: RegPrecise 3
Regulator type: Transcription factor
Size: 3 genes in 1 operons
Method: comparative genomics reconstruction; positions are relative to the first gene's start codon

Regulated operons:
- rihC-iunT-rbsK. Site: TTGGTAAAACGTTTTATCAC at -69 (score 6.2). Genes: rihC (BLA_0696): Non-specific ribonucleoside hydrolase (EC 3.2.-.-); iunT (BLA_0695): Predicted pyrimidine nucleoside transporter, MFS family; rbsK (BLA_0694): Ribokinase (EC 2.7.1.15).

Biological process: Ribonucleoside utilization
Effector: Ribose
Regulator family: LacI
Regulator locus tag: BLA_0697
Regulog: RbsR3 - Bifidobacteriaceae
